V(D)J recombination-activating protein 1 (gene RAG1, UniProt P15918, HMDBP08804, locus 11p13); also called E3 ubiquitin-protein ligase RAG1, Endonuclease RAG1, RAG-1, RING finger protein 74

Organism: Homo sapiens
EC: 3.1.-.-, 2.3.2.27
Location: Nucleus
General function: Involved in zinc ion binding
Specific function: Catalytic component of the RAG complex, a multiprotein complex that mediates the DNA cleavage phase during V(D)J recombination. V(D)J recombination assembles a diverse repertoire of immunoglobulin and T-cell receptor genes in developing B and T lymphocytes through rearrangement of different V (variable), in some cases D (diversity), and J (joining) gene segments. In the RAG complex, RAG1 mediates the DNA-binding to the conserved recombination signal sequences (RSS) and catalyzes the DNA cleavage activities by introducing a double-strand break between the RSS and the adjacent coding segment. RAG2 is not a catalytic component but is required for all known catalytic activities. DNA cleavage occurs in 2 steps:a first nick is introduced in the top strand immediately upstream of the heptamer, generating a 3'- hydroxyl group that can attack the phosphodiester bond on the opposite strand in a direct transesterification reaction, thereby creating 4 DNA ends:2 hairpin coding ends and 2 blunt, 5'- phosphorylated ends. The chromatin structure plays an essential role in the V(D)J recombination reactions and the presence of histone H3 trimethylated at 'Lys-4' (H3K4me3) stimulates both the nicking and haipinning steps. The RAG complex also plays a role in pre-B cell allelic exclusion, a process leading to expression of a single immunoglobulin heavy chain allele to enforce clonality and monospecific recognition by the B-cell antigen receptor (BCR) expressed on individual B lymphocytes. The introduction of DNA breaks by the RAG complex on one immunoglobulin allele induces ATM-dependent repositioning of the other allele to pericentromeric heterochromatin, preventing accessibility to the RAG complex and recombination of the second allele. In addition to its endonuclease activity, RAG1 also acts as a E3 ubiquitin-protein ligase that mediates monoubiquitination of histone H3. Histone H3 monoubiquitination is required for the joining step of V(D)J recombination. Mediates polyubiquitination of KPNA1
Domains: zf-RAG1 (PF10426)

Associated metabolites
Magnesium; Manganese

Gene Ontology
Component: cell part; intracellular
Function: cation binding; ion binding; metal ion binding; binding; transition metal ion binding; zinc ion binding; nucleic acid binding; protein binding

References
PMID 8052633, PMID 2598259, PMID 8844221, PMID 8810255, PMID 9630231, PMID 10606976, PMID 11133745, PMID 16276422, PMID 18463379